# 1-O-alkyl-sn-glycero-3-phospho-1D-myo-inositol

SwissLipids class SLM:000001346.
Abbreviation: LPI(O-)
Synonyms: Lysophosphatidylinositol (O-)
Parent class: 1-O-alkylglycero-3-phosphoinositol
Formula: C9H17O11PR
SMILES: O[C@H](CO([*]))COP([O-])(=O)O[C@H]1[C@H](O)[C@@H](O)[C@H](O)[C@@H](O)[C@H]1O
ChEBI: CHEBI:78793
Lipid structures in the class: 18